# Glycerol-3-phosphate dehydrogenase [NAD+], cytoplasmic (gene GPD1, UniProt Q5EA88, BMDBP00931) (part 29 of 47)

Organism: Bos taurus

## Pathways
De Novo Triacylglycerol Biosynthesis TG(18:2(9Z,12Z)/18:3(9Z,12Z,15Z)/22:0) (SMP0075431); De Novo Triacylglycerol Biosynthesis TG(18:2(9Z,12Z)/18:3(9Z,12Z,15Z)/22:1(13Z)) (SMP0075432); De Novo Triacylglycerol Biosynthesis TG(18:2(9Z,12Z)/18:3(9Z,12Z,15Z)/22:2(13Z,16Z)) (SMP0075433); De Novo Triacylglycerol Biosynthesis TG(18:2(9Z,12Z)/18:3(9Z,12Z,15Z)/22:4(7Z,10Z,13Z,16Z)) (SMP0075434); De Novo Triacylglycerol Biosynthesis TG(18:2(9Z,12Z)/18:3(9Z,12Z,15Z)/22:5(4Z,7Z,10Z,13Z,16Z)) (SMP0075435); De Novo Triacylglycerol Biosynthesis TG(18:2(9Z,12Z)/18:3(9Z,12Z,15Z)/22:5(7Z,10Z,13Z,16Z,19Z)) (SMP0075436); De Novo Triacylglycerol Biosynthesis TG(18:2(9Z,12Z)/18:3(9Z,12Z,15Z)/22:6(4Z,7Z,10Z,13Z,16Z,19Z)) (SMP0075437); De Novo Triacylglycerol Biosynthesis TG(18:2(9Z,12Z)/18:3(9Z,12Z,15Z)/24:0) (SMP0075438); De Novo Triacylglycerol Biosynthesis TG(18:2(9Z,12Z)/18:3(9Z,12Z,15Z)/24:1(15Z)) (SMP0075439); De Novo Triacylglycerol Biosynthesis TG(18:2(9Z,12Z)/18:4(6Z,9Z,12Z,15Z)/18:4(6Z,9Z,12Z,15Z)) (SMP0075440); De Novo Triacylglycerol Biosynthesis TG(18:2(9Z,12Z)/18:4(6Z,9Z,12Z,15Z)/20:0) (SMP0075441); De Novo Triacylglycerol Biosynthesis TG(18:2(9Z,12Z)/18:4(6Z,9Z,12Z,15Z)/20:1(11Z)) (SMP0075442); De Novo Triacylglycerol Biosynthesis TG(18:2(9Z,12Z)/18:4(6Z,9Z,12Z,15Z)/20:2(11Z,14Z)) (SMP0075443); De Novo Triacylglycerol Biosynthesis TG(18:2(9Z,12Z)/18:4(6Z,9Z,12Z,15Z)/20:3(5Z,8Z,11Z)) (SMP0075444); De Novo Triacylglycerol Biosynthesis TG(18:2(9Z,12Z)/18:4(6Z,9Z,12Z,15Z)/20:3(8Z,11Z,14Z)) (SMP0075445); De Novo Triacylglycerol Biosynthesis TG(18:2(9Z,12Z)/18:4(6Z,9Z,12Z,15Z)/20:4(5Z,8Z,11Z,14Z)) (SMP0075446); De Novo Triacylglycerol Biosynthesis TG(18:2(9Z,12Z)/18:4(6Z,9Z,12Z,15Z)/20:4(8Z,11Z,14Z,17Z)) (SMP0075447); De Novo Triacylglycerol Biosynthesis TG(18:2(9Z,12Z)/18:4(6Z,9Z,12Z,15Z)/20:5(5Z,8Z,11Z,14Z,17Z)) (SMP0075448); De Novo Triacylglycerol Biosynthesis TG(18:2(9Z,12Z)/18:4(6Z,9Z,12Z,15Z)/22:0) (SMP0075449); De Novo Triacylglycerol Biosynthesis TG(18:2(9Z,12Z)/18:4(6Z,9Z,12Z,15Z)/22:1(13Z)) (SMP0075450); De Novo Triacylglycerol Biosynthesis TG(18:2(9Z,12Z)/18:4(6Z,9Z,12Z,15Z)/22:2(13Z,16Z)) (SMP0075451); De Novo Triacylglycerol Biosynthesis TG(18:2(9Z,12Z)/18:4(6Z,9Z,12Z,15Z)/22:4(7Z,10Z,13Z,16Z)) (SMP0075452); De Novo Triacylglycerol Biosynthesis TG(18:2(9Z,12Z)/18:4(6Z,9Z,12Z,15Z)/22:5(4Z,7Z,10Z,13Z,16Z)) (SMP0075453); De Novo Triacylglycerol Biosynthesis TG(18:2(9Z,12Z)/18:4(6Z,9Z,12Z,15Z)/22:5(7Z,10Z,13Z,16Z,19Z)) (SMP0075454); De Novo Triacylglycerol Biosynthesis TG(18:2(9Z,12Z)/18:4(6Z,9Z,12Z,15Z)/22:6(4Z,7Z,10Z,13Z,16Z,19Z)) (SMP0075455); De Novo Triacylglycerol Biosynthesis TG(18:2(9Z,12Z)/18:4(6Z,9Z,12Z,15Z)/24:0) (SMP0075456); De Novo Triacylglycerol Biosynthesis TG(18:2(9Z,12Z)/18:4(6Z,9Z,12Z,15Z)/24:1(15Z)) (SMP0075457); De Novo Triacylglycerol Biosynthesis TG(18:2(9Z,12Z)/20:0/20:0) (SMP0075458); De Novo Triacylglycerol Biosynthesis TG(18:2(9Z,12Z)/20:0/20:1(11Z)) (SMP0075459); De Novo Triacylglycerol Biosynthesis TG(18:2(9Z,12Z)/20:0/20:2(11Z,14Z)) (SMP0075460); De Novo Triacylglycerol Biosynthesis TG(18:2(9Z,12Z)/20:0/20:3(5Z,8Z,11Z)) (SMP0075461); De Novo Triacylglycerol Biosynthesis TG(18:2(9Z,12Z)/20:0/20:3(8Z,11Z,14Z)) (SMP0075462); De Novo Triacylglycerol Biosynthesis TG(18:2(9Z,12Z)/20:0/20:4(5Z,8Z,11Z,14Z)) (SMP0075463); De Novo Triacylglycerol Biosynthesis TG(18:2(9Z,12Z)/20:0/20:4(8Z,11Z,14Z,17Z)) (SMP0075464); De Novo Triacylglycerol Biosynthesis TG(18:2(9Z,12Z)/20:0/20:5(5Z,8Z,11Z,14Z,17Z)) (SMP0075465); De Novo Triacylglycerol Biosynthesis TG(18:2(9Z,12Z)/20:0/22:0) (SMP0075466); De Novo Triacylglycerol Biosynthesis TG(18:2(9Z,12Z)/20:0/22:1(13Z)) (SMP0075467); De Novo Triacylglycerol Biosynthesis TG(18:2(9Z,12Z)/20:0/22:2(13Z,16Z)) (SMP0075468); De Novo Triacylglycerol Biosynthesis TG(18:2(9Z,12Z)/20:0/22:4(7Z,10Z,13Z,16Z)) (SMP0075469); De Novo Triacylglycerol Biosynthesis TG(18:2(9Z,12Z)/20:0/22:5(4Z,7Z,10Z,13Z,16Z)) (SMP0075470); De Novo Triacylglycerol Biosynthesis TG(18:2(9Z,12Z)/20:0/22:5(7Z,10Z,13Z,16Z,19Z)) (SMP0075471); De Novo Triacylglycerol Biosynthesis TG(18:2(9Z,12Z)/20:0/22:6(4Z,7Z,10Z,13Z,16Z,19Z)) (SMP0075472); De Novo Triacylglycerol Biosynthesis TG(18:2(9Z,12Z)/20:0/24:0) (SMP0075473); De Novo Triacylglycerol Biosynthesis TG(18:2(9Z,12Z)/20:0/24:1(15Z)) (SMP0075474); De Novo Triacylglycerol Biosynthesis TG(18:2(9Z,12Z)/20:1(11Z)/20:1(11Z)) (SMP0075475); De Novo Triacylglycerol Biosynthesis TG(18:2(9Z,12Z)/20:1(11Z)/20:2(11Z,14Z)) (SMP0075476); De Novo Triacylglycerol Biosynthesis TG(18:2(9Z,12Z)/20:1(11Z)/20:3(5Z,8Z,11Z)) (SMP0075477); De Novo Triacylglycerol Biosynthesis TG(18:2(9Z,12Z)/20:1(11Z)/20:3(8Z,11Z,14Z)) (SMP0075478); De Novo Triacylglycerol Biosynthesis TG(18:2(9Z,12Z)/20:1(11Z)/20:4(5Z,8Z,11Z,14Z)) (SMP0075479); De Novo Triacylglycerol Biosynthesis TG(18:2(9Z,12Z)/20:1(11Z)/20:4(8Z,11Z,14Z,17Z)) (SMP0075480); De Novo Triacylglycerol Biosynthesis TG(18:2(9Z,12Z)/20:1(11Z)/20:5(5Z,8Z,11Z,14Z,17Z)) (SMP0075481); De Novo Triacylglycerol Biosynthesis TG(18:2(9Z,12Z)/20:1(11Z)/22:0) (SMP0075482); De Novo Triacylglycerol Biosynthesis TG(18:2(9Z,12Z)/20:1(11Z)/22:1(13Z)) (SMP0075483); De Novo Triacylglycerol Biosynthesis TG(18:2(9Z,12Z)/20:1(11Z)/22:2(13Z,16Z)) (SMP0075484); De Novo Triacylglycerol Biosynthesis TG(18:2(9Z,12Z)/20:1(11Z)/22:4(7Z,10Z,13Z,16Z)) (SMP0075485); De Novo Triacylglycerol Biosynthesis TG(18:2(9Z,12Z)/20:1(11Z)/22:5(4Z,7Z,10Z,13Z,16Z)) (SMP0075486); De Novo Triacylglycerol Biosynthesis TG(18:2(9Z,12Z)/20:1(11Z)/22:5(7Z,10Z,13Z,16Z,19Z)) (SMP0075487); De Novo Triacylglycerol Biosynthesis TG(18:2(9Z,12Z)/20:1(11Z)/22:6(4Z,7Z,10Z,13Z,16Z,19Z)) (SMP0075488); De Novo Triacylglycerol Biosynthesis TG(18:2(9Z,12Z)/20:1(11Z)/24:0) (SMP0075489); De Novo Triacylglycerol Biosynthesis TG(18:2(9Z,12Z)/20:1(11Z)/24:1(15Z)) (SMP0075490); De Novo Triacylglycerol Biosynthesis TG(18:2(9Z,12Z)/20:2(11Z,14Z)/20:2(11Z,14Z)) (SMP0075491); De Novo Triacylglycerol Biosynthesis TG(18:2(9Z,12Z)/20:2(11Z,14Z)/20:3(5Z,8Z,11Z)) (SMP0075492); De Novo Triacylglycerol Biosynthesis TG(18:2(9Z,12Z)/20:2(11Z,14Z)/20:3(8Z,11Z,14Z)) (SMP0075493); De Novo Triacylglycerol Biosynthesis TG(18:2(9Z,12Z)/20:2(11Z,14Z)/20:4(5Z,8Z,11Z,14Z)) (SMP0075494); De Novo Triacylglycerol Biosynthesis TG(18:2(9Z,12Z)/20:2(11Z,14Z)/20:4(8Z,11Z,14Z,17Z)) (SMP0075495); De Novo Triacylglycerol Biosynthesis TG(18:2(9Z,12Z)/20:2(11Z,14Z)/20:5(5Z,8Z,11Z,14Z,17Z)) (SMP0075496); De Novo Triacylglycerol Biosynthesis TG(18:2(9Z,12Z)/20:2(11Z,14Z)/22:0) (SMP0075497); De Novo Triacylglycerol Biosynthesis TG(18:2(9Z,12Z)/20:2(11Z,14Z)/22:1(13Z)) (SMP0075498); De Novo Triacylglycerol Biosynthesis TG(18:2(9Z,12Z)/20:2(11Z,14Z)/22:2(13Z,16Z)) (SMP0075499); De Novo Triacylglycerol Biosynthesis TG(18:2(9Z,12Z)/20:2(11Z,14Z)/22:4(7Z,10Z,13Z,16Z)) (SMP0075500); De Novo Triacylglycerol Biosynthesis TG(18:2(9Z,12Z)/20:2(11Z,14Z)/22:5(4Z,7Z,10Z,13Z,16Z)) (SMP0075501); De Novo Triacylglycerol Biosynthesis TG(18:2(9Z,12Z)/20:2(11Z,14Z)/22:5(7Z,10Z,13Z,16Z,19Z)) (SMP0075502); De Novo Triacylglycerol Biosynthesis TG(18:2(9Z,12Z)/20:2(11Z,14Z)/22:6(4Z,7Z,10Z,13Z,16Z,19Z)) (SMP0075503); De Novo Triacylglycerol Biosynthesis TG(18:2(9Z,12Z)/20:2(11Z,14Z)/24:0) (SMP0075504); De Novo Triacylglycerol Biosynthesis TG(18:2(9Z,12Z)/20:2(11Z,14Z)/24:1(15Z)) (SMP0075505); De Novo Triacylglycerol Biosynthesis TG(18:2(9Z,12Z)/20:3(5Z,8Z,11Z)/20:3(5Z,8Z,11Z)) (SMP0075506); De Novo Triacylglycerol Biosynthesis TG(18:2(9Z,12Z)/20:3(5Z,8Z,11Z)/20:3(8Z,11Z,14Z)) (SMP0075507); De Novo Triacylglycerol Biosynthesis TG(18:2(9Z,12Z)/20:3(5Z,8Z,11Z)/20:4(5Z,8Z,11Z,14Z)) (SMP0075508); De Novo Triacylglycerol Biosynthesis TG(18:2(9Z,12Z)/20:3(5Z,8Z,11Z)/20:4(8Z,11Z,14Z,17Z)) (SMP0075509); De Novo Triacylglycerol Biosynthesis TG(18:2(9Z,12Z)/20:3(5Z,8Z,11Z)/20:5(5Z,8Z,11Z,14Z,17Z)) (SMP0075510); De Novo Triacylglycerol Biosynthesis TG(18:2(9Z,12Z)/20:3(5Z,8Z,11Z)/22:0) (SMP0075511); De Novo Triacylglycerol Biosynthesis TG(18:2(9Z,12Z)/20:3(5Z,8Z,11Z)/22:1(13Z)) (SMP0075512); De Novo Triacylglycerol Biosynthesis TG(18:2(9Z,12Z)/20:3(5Z,8Z,11Z)/22:2(13Z,16Z)) (SMP0075513); De Novo Triacylglycerol Biosynthesis TG(18:2(9Z,12Z)/20:3(5Z,8Z,11Z)/22:4(7Z,10Z,13Z,16Z)) (SMP0075514); De Novo Triacylglycerol Biosynthesis TG(18:2(9Z,12Z)/20:3(5Z,8Z,11Z)/22:5(4Z,7Z,10Z,13Z,16Z)) (SMP0075515); De Novo Triacylglycerol Biosynthesis TG(18:2(9Z,12Z)/20:3(5Z,8Z,11Z)/22:5(7Z,10Z,13Z,16Z,19Z)) (SMP0075516); De Novo Triacylglycerol Biosynthesis TG(18:2(9Z,12Z)/20:3(5Z,8Z,11Z)/22:6(4Z,7Z,10Z,13Z,16Z,19Z)) (SMP0075517); De Novo Triacylglycerol Biosynthesis TG(18:2(9Z,12Z)/20:3(5Z,8Z,11Z)/24:0) (SMP0075518); De Novo Triacylglycerol Biosynthesis TG(18:2(9Z,12Z)/20:3(5Z,8Z,11Z)/24:1(15Z)) (SMP0075519); De Novo Triacylglycerol Biosynthesis TG(18:2(9Z,12Z)/20:3(8Z,11Z,14Z)/20:3(8Z,11Z,14Z)) (SMP0075520); De Novo Triacylglycerol Biosynthesis TG(18:2(9Z,12Z)/20:3(8Z,11Z,14Z)/20:4(5Z,8Z,11Z,14Z)) (SMP0075521); De Novo Triacylglycerol Biosynthesis TG(18:2(9Z,12Z)/20:3(8Z,11Z,14Z)/20:4(8Z,11Z,14Z,17Z)) (SMP0075522); De Novo Triacylglycerol Biosynthesis TG(18:2(9Z,12Z)/20:3(8Z,11Z,14Z)/20:5(5Z,8Z,11Z,14Z,17Z)) (SMP0075523); De Novo Triacylglycerol Biosynthesis TG(18:2(9Z,12Z)/20:3(8Z,11Z,14Z)/22:0) (SMP0075524); De Novo Triacylglycerol Biosynthesis TG(18:2(9Z,12Z)/20:3(8Z,11Z,14Z)/22:1(13Z)) (SMP0075525); De Novo Triacylglycerol Biosynthesis TG(18:2(9Z,12Z)/20:3(8Z,11Z,14Z)/22:2(13Z,16Z)) (SMP0075526); De Novo Triacylglycerol Biosynthesis TG(18:2(9Z,12Z)/20:3(8Z,11Z,14Z)/22:4(7Z,10Z,13Z,16Z)) (SMP0075527); De Novo Triacylglycerol Biosynthesis TG(18:2(9Z,12Z)/20:3(8Z,11Z,14Z)/22:5(4Z,7Z,10Z,13Z,16Z)) (SMP0075528); De Novo Triacylglycerol Biosynthesis TG(18:2(9Z,12Z)/20:3(8Z,11Z,14Z)/22:5(7Z,10Z,13Z,16Z,19Z)) (SMP0075529); De Novo Triacylglycerol Biosynthesis TG(18:2(9Z,12Z)/20:3(8Z,11Z,14Z)/22:6(4Z,7Z,10Z,13Z,16Z,19Z)) (SMP0075530); De Novo Triacylglycerol Biosynthesis TG(18:2(9Z,12Z)/20:3(8Z,11Z,14Z)/24:0) (SMP0075531); De Novo Triacylglycerol Biosynthesis TG(18:2(9Z,12Z)/20:3(8Z,11Z,14Z)/24:1(15Z)) (SMP0075532); De Novo Triacylglycerol Biosynthesis TG(18:2(9Z,12Z)/20:4(5Z,8Z,11Z,14Z)/20:4(5Z,8Z,11Z,14Z)) (SMP0075533); De Novo Triacylglycerol Biosynthesis TG(18:2(9Z,12Z)/20:4(5Z,8Z,11Z,14Z)/20:4(8Z,11Z,14Z,17Z)) (SMP0075534); De Novo Triacylglycerol Biosynthesis TG(18:2(9Z,12Z)/20:4(5Z,8Z,11Z,14Z)/20:5(5Z,8Z,11Z,14Z,17Z)) (SMP0075535); De Novo Triacylglycerol Biosynthesis TG(18:2(9Z,12Z)/20:4(5Z,8Z,11Z,14Z)/22:0) (SMP0075536); De Novo Triacylglycerol Biosynthesis TG(18:2(9Z,12Z)/20:4(5Z,8Z,11Z,14Z)/22:1(13Z)) (SMP0075537); De Novo Triacylglycerol Biosynthesis TG(18:2(9Z,12Z)/20:4(5Z,8Z,11Z,14Z)/22:2(13Z,16Z)) (SMP0075538); De Novo Triacylglycerol Biosynthesis TG(18:2(9Z,12Z)/20:4(5Z,8Z,11Z,14Z)/22:4(7Z,10Z,13Z,16Z)) (SMP0075539); De Novo Triacylglycerol Biosynthesis TG(18:2(9Z,12Z)/20:4(5Z,8Z,11Z,14Z)/22:5(4Z,7Z,10Z,13Z,16Z)) (SMP0075540); De Novo Triacylglycerol Biosynthesis TG(18:2(9Z,12Z)/20:4(5Z,8Z,11Z,14Z)/22:5(7Z,10Z,13Z,16Z,19Z)) (SMP0075541); De Novo Triacylglycerol Biosynthesis TG(18:2(9Z,12Z)/20:4(5Z,8Z,11Z,14Z)/22:6(4Z,7Z,10Z,13Z,16Z,19Z)) (SMP0075542); De Novo Triacylglycerol Biosynthesis TG(18:2(9Z,12Z)/20:4(5Z,8Z,11Z,14Z)/24:0) (SMP0075543); De Novo Triacylglycerol Biosynthesis TG(18:2(9Z,12Z)/20:4(5Z,8Z,11Z,14Z)/24:1(15Z)) (SMP0075544); De Novo Triacylglycerol Biosynthesis TG(18:2(9Z,12Z)/20:4(8Z,11Z,14Z,17Z)/20:4(8Z,11Z,14Z,17Z)) (SMP0075545); De Novo Triacylglycerol Biosynthesis TG(18:2(9Z,12Z)/20:4(8Z,11Z,14Z,17Z)/20:5(5Z,8Z,11Z,14Z,17Z)) (SMP0075546); De Novo Triacylglycerol Biosynthesis TG(18:2(9Z,12Z)/20:4(8Z,11Z,14Z,17Z)/22:0) (SMP0075547); De Novo Triacylglycerol Biosynthesis TG(18:2(9Z,12Z)/20:4(8Z,11Z,14Z,17Z)/22:1(13Z)) (SMP0075548); De Novo Triacylglycerol Biosynthesis TG(18:2(9Z,12Z)/20:4(8Z,11Z,14Z,17Z)/22:2(13Z,16Z)) (SMP0075549); De Novo Triacylglycerol Biosynthesis TG(18:2(9Z,12Z)/20:4(8Z,11Z,14Z,17Z)/22:4(7Z,10Z,13Z,16Z)) (SMP0075550); De Novo Triacylglycerol Biosynthesis TG(18:2(9Z,12Z)/20:4(8Z,11Z,14Z,17Z)/22:5(4Z,7Z,10Z,13Z,16Z)) (SMP0075551); De Novo Triacylglycerol Biosynthesis TG(18:2(9Z,12Z)/20:4(8Z,11Z,14Z,17Z)/22:5(7Z,10Z,13Z,16Z,19Z)) (SMP0075552); De Novo Triacylglycerol Biosynthesis TG(18:2(9Z,12Z)/20:4(8Z,11Z,14Z,17Z)/22:6(4Z,7Z,10Z,13Z,16Z,19Z)) (SMP0075553); De Novo Triacylglycerol Biosynthesis TG(18:2(9Z,12Z)/20:4(8Z,11Z,14Z,17Z)/24:0) (SMP0075554); De Novo Triacylglycerol Biosynthesis TG(18:2(9Z,12Z)/20:4(8Z,11Z,14Z,17Z)/24:1(15Z)) (SMP0075555); De Novo Triacylglycerol Biosynthesis TG(18:2(9Z,12Z)/20:5(5Z,8Z,11Z,14Z,17Z)/20:5(5Z,8Z,11Z,14Z,17Z)) (SMP0075556); De Novo Triacylglycerol Biosynthesis TG(18:2(9Z,12Z)/20:5(5Z,8Z,11Z,14Z,17Z)/22:0) (SMP0075557); De Novo Triacylglycerol Biosynthesis TG(18:2(9Z,12Z)/20:5(5Z,8Z,11Z,14Z,17Z)/22:1(13Z)) (SMP0075558); De Novo Triacylglycerol Biosynthesis TG(18:2(9Z,12Z)/20:5(5Z,8Z,11Z,14Z,17Z)/22:2(13Z,16Z)) (SMP0075559); De Novo Triacylglycerol Biosynthesis TG(18:2(9Z,12Z)/20:5(5Z,8Z,11Z,14Z,17Z)/22:4(7Z,10Z,13Z,16Z)) (SMP0075560); De Novo Triacylglycerol Biosynthesis TG(18:2(9Z,12Z)/20:5(5Z,8Z,11Z,14Z,17Z)/22:5(4Z,7Z,10Z,13Z,16Z)) (SMP0075561); De Novo Triacylglycerol Biosynthesis TG(18:2(9Z,12Z)/20:5(5Z,8Z,11Z,14Z,17Z)/22:5(7Z,10Z,13Z,16Z,19Z)) (SMP0075562); De Novo Triacylglycerol Biosynthesis TG(18:2(9Z,12Z)/20:5(5Z,8Z,11Z,14Z,17Z)/22:6(4Z,7Z,10Z,13Z,16Z,19Z)) (SMP0075563); De Novo Triacylglycerol Biosynthesis TG(18:2(9Z,12Z)/20:5(5Z,8Z,11Z,14Z,17Z)/24:0) (SMP0075564); De Novo Triacylglycerol Biosynthesis TG(18:2(9Z,12Z)/20:5(5Z,8Z,11Z,14Z,17Z)/24:1(15Z)) (SMP0075565); De Novo Triacylglycerol Biosynthesis TG(18:2(9Z,12Z)/22:0/22:0) (SMP0075566); De Novo Triacylglycerol Biosynthesis TG(18:2(9Z,12Z)/22:0/22:1(13Z)) (SMP0075567); De Novo Triacylglycerol Biosynthesis TG(18:2(9Z,12Z)/22:0/22:2(13Z,16Z)) (SMP0075568); De Novo Triacylglycerol Biosynthesis TG(18:2(9Z,12Z)/22:0/22:4(7Z,10Z,13Z,16Z)) (SMP0075569); De Novo Triacylglycerol Biosynthesis TG(18:2(9Z,12Z)/22:0/22:5(4Z,7Z,10Z,13Z,16Z)) (SMP0075570); De Novo Triacylglycerol Biosynthesis TG(18:2(9Z,12Z)/22:0/22:5(7Z,10Z,13Z,16Z,19Z)) (SMP0075571); De Novo Triacylglycerol Biosynthesis TG(18:2(9Z,12Z)/22:0/22:6(4Z,7Z,10Z,13Z,16Z,19Z)) (SMP0075572); De Novo Triacylglycerol Biosynthesis TG(18:2(9Z,12Z)/22:0/24:0) (SMP0075573); De Novo Triacylglycerol Biosynthesis TG(18:2(9Z,12Z)/22:0/24:1(15Z)) (SMP0075574); De Novo Triacylglycerol Biosynthesis TG(18:2(9Z,12Z)/22:1(13Z)/22:1(13Z)) (SMP0075575); De Novo Triacylglycerol Biosynthesis TG(18:2(9Z,12Z)/22:1(13Z)/22:2(13Z,16Z)) (SMP0075576); De Novo Triacylglycerol Biosynthesis TG(18:2(9Z,12Z)/22:1(13Z)/22:4(7Z,10Z,13Z,16Z)) (SMP0075577); De Novo Triacylglycerol Biosynthesis TG(18:2(9Z,12Z)/22:1(13Z)/22:5(4Z,7Z,10Z,13Z,16Z)) (SMP0075578); De Novo Triacylglycerol Biosynthesis TG(18:2(9Z,12Z)/22:1(13Z)/22:5(7Z,10Z,13Z,16Z,19Z)) (SMP0075579); De Novo Triacylglycerol Biosynthesis TG(18:2(9Z,12Z)/22:1(13Z)/22:6(4Z,7Z,10Z,13Z,16Z,19Z)) (SMP0075580); De Novo Triacylglycerol Biosynthesis TG(18:2(9Z,12Z)/22:1(13Z)/24:0) (SMP0075581); De Novo Triacylglycerol Biosynthesis TG(18:2(9Z,12Z)/22:1(13Z)/24:1(15Z)) (SMP0075582); De Novo Triacylglycerol Biosynthesis TG(18:2(9Z,12Z)/22:2(13Z,16Z)/22:2(13Z,16Z)) (SMP0075583); De Novo Triacylglycerol Biosynthesis TG(18:2(9Z,12Z)/22:2(13Z,16Z)/22:4(7Z,10Z,13Z,16Z)) (SMP0075584); De Novo Triacylglycerol Biosynthesis TG(18:2(9Z,12Z)/22:2(13Z,16Z)/22:5(4Z,7Z,10Z,13Z,16Z)) (SMP0075585); De Novo Triacylglycerol Biosynthesis TG(18:2(9Z,12Z)/22:2(13Z,16Z)/22:5(7Z,10Z,13Z,16Z,19Z)) (SMP0075586); De Novo Triacylglycerol Biosynthesis TG(18:2(9Z,12Z)/22:2(13Z,16Z)/22:6(4Z,7Z,10Z,13Z,16Z,19Z)) (SMP0075587); De Novo Triacylglycerol Biosynthesis TG(18:2(9Z,12Z)/22:2(13Z,16Z)/24:0) (SMP0075588); De Novo Triacylglycerol Biosynthesis TG(18:2(9Z,12Z)/22:2(13Z,16Z)/24:1(15Z)) (SMP0075589); De Novo Triacylglycerol Biosynthesis TG(18:2(9Z,12Z)/22:4(7Z,10Z,13Z,16Z)/22:4(7Z,10Z,13Z,16Z)) (SMP0075590); De Novo Triacylglycerol Biosynthesis TG(18:2(9Z,12Z)/22:4(7Z,10Z,13Z,16Z)/22:5(4Z,7Z,10Z,13Z,16Z)) (SMP0075591); De Novo Triacylglycerol Biosynthesis TG(18:2(9Z,12Z)/22:4(7Z,10Z,13Z,16Z)/22:5(7Z,10Z,13Z,16Z,19Z)) (SMP0075592); De Novo Triacylglycerol Biosynthesis TG(18:2(9Z,12Z)/22:4(7Z,10Z,13Z,16Z)/22:6(4Z,7Z,10Z,13Z,16Z,19Z)) (SMP0075593); De Novo Triacylglycerol Biosynthesis TG(18:2(9Z,12Z)/22:4(7Z,10Z,13Z,16Z)/24:0) (SMP0075594); De Novo Triacylglycerol Biosynthesis TG(18:2(9Z,12Z)/22:4(7Z,10Z,13Z,16Z)/24:1(15Z)) (SMP0075595); De Novo Triacylglycerol Biosynthesis TG(18:2(9Z,12Z)/22:5(4Z,7Z,10Z,13Z,16Z)/22:5(4Z,7Z,10Z,13Z,16Z)) (SMP0075596); De Novo Triacylglycerol Biosynthesis TG(18:2(9Z,12Z)/22:5(4Z,7Z,10Z,13Z,16Z)/22:5(7Z,10Z,13Z,16Z,19Z)) (SMP0075597); De Novo Triacylglycerol Biosynthesis TG(18:2(9Z,12Z)/22:5(4Z,7Z,10Z,13Z,16Z)/22:6(4Z,7Z,10Z,13Z,16Z,19Z)) (SMP0075598); De Novo Triacylglycerol Biosynthesis TG(18:2(9Z,12Z)/22:5(4Z,7Z,10Z,13Z,16Z)/24:0) (SMP0075599); De Novo Triacylglycerol Biosynthesis TG(18:2(9Z,12Z)/22:5(4Z,7Z,10Z,13Z,16Z)/24:1(15Z)) (SMP0075600); De Novo Triacylglycerol Biosynthesis TG(18:2(9Z,12Z)/22:5(7Z,10Z,13Z,16Z,19Z)/22:5(7Z,10Z,13Z,16Z,19Z)) (SMP0075601); De Novo Triacylglycerol Biosynthesis TG(18:2(9Z,12Z)/22:5(7Z,10Z,13Z,16Z,19Z)/22:6(4Z,7Z,10Z,13Z,16Z,19Z)) (SMP0075602); De Novo Triacylglycerol Biosynthesis TG(18:2(9Z,12Z)/22:5(7Z,10Z,13Z,16Z,19Z)/24:0) (SMP0075603); De Novo Triacylglycerol Biosynthesis TG(18:2(9Z,12Z)/22:5(7Z,10Z,13Z,16Z,19Z)/24:1(15Z)) (SMP0075604); De Novo Triacylglycerol Biosynthesis TG(18:2(9Z,12Z)/22:6(4Z,7Z,10Z,13Z,16Z,19Z)/22:6(4Z,7Z,10Z,13Z,16Z,19Z)) (SMP0075605); De Novo Triacylglycerol Biosynthesis TG(18:2(9Z,12Z)/22:6(4Z,7Z,10Z,13Z,16Z,19Z)/24:0) (SMP0075606); De Novo Triacylglycerol Biosynthesis TG(18:2(9Z,12Z)/22:6(4Z,7Z,10Z,13Z,16Z,19Z)/24:1(15Z)) (SMP0075607); De Novo Triacylglycerol Biosynthesis TG(18:2(9Z,12Z)/24:0/24:0) (SMP0075608); De Novo Triacylglycerol Biosynthesis TG(18:2(9Z,12Z)/24:0/24:1(15Z)) (SMP0075609); De Novo Triacylglycerol Biosynthesis TG(18:2(9Z,12Z)/24:1(15Z)/24:1(15Z)) (SMP0075610); De Novo Triacylglycerol Biosynthesis TG(18:3(6Z,9Z,12Z)/18:3(6Z,9Z,12Z)/18:3(6Z,9Z,12Z)) (SMP0075611); De Novo Triacylglycerol Biosynthesis TG(18:3(6Z,9Z,12Z)/18:3(6Z,9Z,12Z)/18:3(9Z,12Z,15Z)) (SMP0075612); De Novo Triacylglycerol Biosynthesis TG(18:3(6Z,9Z,12Z)/18:3(6Z,9Z,12Z)/18:4(6Z,9Z,12Z,15Z)) (SMP0075613); De Novo Triacylglycerol Biosynthesis TG(18:3(6Z,9Z,12Z)/18:3(6Z,9Z,12Z)/20:0) (SMP0075614); De Novo Triacylglycerol Biosynthesis TG(18:3(6Z,9Z,12Z)/18:3(6Z,9Z,12Z)/20:1(11Z)) (SMP0075615); De Novo Triacylglycerol Biosynthesis TG(18:3(6Z,9Z,12Z)/18:3(6Z,9Z,12Z)/20:2(11Z,14Z)) (SMP0075616); De Novo Triacylglycerol Biosynthesis TG(18:3(6Z,9Z,12Z)/18:3(6Z,9Z,12Z)/20:3(5Z,8Z,11Z)) (SMP0075617); De Novo Triacylglycerol Biosynthesis TG(18:3(6Z,9Z,12Z)/18:3(6Z,9Z,12Z)/20:3(8Z,11Z,14Z)) (SMP0075618); De Novo Triacylglycerol Biosynthesis TG(18:3(6Z,9Z,12Z)/18:3(6Z,9Z,12Z)/20:4(5Z,8Z,11Z,14Z)) (SMP0075619); De Novo Triacylglycerol Biosynthesis TG(18:3(6Z,9Z,12Z)/18:3(6Z,9Z,12Z)/20:4(8Z,11Z,14Z,17Z)) (SMP0075620); De Novo Triacylglycerol Biosynthesis TG(18:3(6Z,9Z,12Z)/18:3(6Z,9Z,12Z)/20:5(5Z,8Z,11Z,14Z,17Z)) (SMP0075621); De Novo Triacylglycerol Biosynthesis TG(18:3(6Z,9Z,12Z)/18:3(6Z,9Z,12Z)/22:0) (SMP0075622); De Novo Triacylglycerol Biosynthesis TG(18:3(6Z,9Z,12Z)/18:3(6Z,9Z,12Z)/22:1(13Z)) (SMP0075623); De Novo Triacylglycerol Biosynthesis TG(18:3(6Z,9Z,12Z)/18:3(6Z,9Z,12Z)/22:2(13Z,16Z)) (SMP0075624); De Novo Triacylglycerol Biosynthesis TG(18:3(6Z,9Z,12Z)/18:3(6Z,9Z,12Z)/22:4(7Z,10Z,13Z,16Z)) (SMP0075625); De Novo Triacylglycerol Biosynthesis TG(18:3(6Z,9Z,12Z)/18:3(6Z,9Z,12Z)/22:5(4Z,7Z,10Z,13Z,16Z)) (SMP0075626); De Novo Triacylglycerol Biosynthesis TG(18:3(6Z,9Z,12Z)/18:3(6Z,9Z,12Z)/22:5(7Z,10Z,13Z,16Z,19Z)) (SMP0075627); De Novo Triacylglycerol Biosynthesis TG(18:3(6Z,9Z,12Z)/18:3(6Z,9Z,12Z)/22:6(4Z,7Z,10Z,13Z,16Z,19Z)) (SMP0075628); De Novo Triacylglycerol Biosynthesis TG(18:3(6Z,9Z,12Z)/18:3(6Z,9Z,12Z)/24:0) (SMP0075629); De Novo Triacylglycerol Biosynthesis TG(18:3(6Z,9Z,12Z)/18:3(6Z,9Z,12Z)/24:1(15Z)) (SMP0075630); De Novo Triacylglycerol Biosynthesis TG(18:3(6Z,9Z,12Z)/18:3(9Z,12Z,15Z)/18:3(9Z,12Z,15Z)) (SMP0075631); De Novo Triacylglycerol Biosynthesis TG(18:3(6Z,9Z,12Z)/18:3(9Z,12Z,15Z)/18:4(6Z,9Z,12Z,15Z)) (SMP0075632); De Novo Triacylglycerol Biosynthesis TG(18:3(6Z,9Z,12Z)/18:3(9Z,12Z,15Z)/20:0) (SMP0075633); De Novo Triacylglycerol Biosynthesis TG(18:3(6Z,9Z,12Z)/18:3(9Z,12Z,15Z)/20:1(11Z)) (SMP0075634); De Novo Triacylglycerol Biosynthesis TG(18:3(6Z,9Z,12Z)/18:3(9Z,12Z,15Z)/20:2(11Z,14Z)) (SMP0075635); De Novo Triacylglycerol Biosynthesis TG(18:3(6Z,9Z,12Z)/18:3(9Z,12Z,15Z)/20:3(5Z,8Z,11Z)) (SMP0075636); De Novo Triacylglycerol Biosynthesis TG(18:3(6Z,9Z,12Z)/18:3(9Z,12Z,15Z)/20:3(8Z,11Z,14Z)) (SMP0075637); De Novo Triacylglycerol Biosynthesis TG(18:3(6Z,9Z,12Z)/18:3(9Z,12Z,15Z)/20:4(5Z,8Z,11Z,14Z)) (SMP0075638); De Novo Triacylglycerol Biosynthesis TG(18:3(6Z,9Z,12Z)/18:3(9Z,12Z,15Z)/20:4(8Z,11Z,14Z,17Z)) (SMP0075639); De Novo Triacylglycerol Biosynthesis TG(18:3(6Z,9Z,12Z)/18:3(9Z,12Z,15Z)/20:5(5Z,8Z,11Z,14Z,17Z)) (SMP0075640); De Novo Triacylglycerol Biosynthesis TG(18:3(6Z,9Z,12Z)/18:3(9Z,12Z,15Z)/22:0) (SMP0075641); De Novo Triacylglycerol Biosynthesis TG(18:3(6Z,9Z,12Z)/18:3(9Z,12Z,15Z)/22:1(13Z)) (SMP0075642); De Novo Triacylglycerol Biosynthesis TG(18:3(6Z,9Z,12Z)/18:3(9Z,12Z,15Z)/22:2(13Z,16Z)) (SMP0075643); De Novo Triacylglycerol Biosynthesis TG(18:3(6Z,9Z,12Z)/18:3(9Z,12Z,15Z)/22:4(7Z,10Z,13Z,16Z)) (SMP0075644); De Novo Triacylglycerol Biosynthesis TG(18:3(6Z,9Z,12Z)/18:3(9Z,12Z,15Z)/22:5(4Z,7Z,10Z,13Z,16Z)) (SMP0075645); De Novo Triacylglycerol Biosynthesis TG(18:3(6Z,9Z,12Z)/18:3(9Z,12Z,15Z)/22:5(7Z,10Z,13Z,16Z,19Z)) (SMP0075646); De Novo Triacylglycerol Biosynthesis TG(18:3(6Z,9Z,12Z)/18:3(9Z,12Z,15Z)/22:6(4Z,7Z,10Z,13Z,16Z,19Z)) (SMP0075647); De Novo Triacylglycerol Biosynthesis TG(18:3(6Z,9Z,12Z)/18:3(9Z,12Z,15Z)/24:0) (SMP0075648); De Novo Triacylglycerol Biosynthesis TG(18:3(6Z,9Z,12Z)/18:3(9Z,12Z,15Z)/24:1(15Z)) (SMP0075649); De Novo Triacylglycerol Biosynthesis TG(18:3(6Z,9Z,12Z)/18:4(6Z,9Z,12Z,15Z)/18:4(6Z,9Z,12Z,15Z)) (SMP0075650); De Novo Triacylglycerol Biosynthesis TG(18:3(6Z,9Z,12Z)/18:4(6Z,9Z,12Z,15Z)/20:0) (SMP0075651); De Novo Triacylglycerol Biosynthesis TG(18:3(6Z,9Z,12Z)/18:4(6Z,9Z,12Z,15Z)/20:1(11Z)) (SMP0075652); De Novo Triacylglycerol Biosynthesis TG(18:3(6Z,9Z,12Z)/18:4(6Z,9Z,12Z,15Z)/20:2(11Z,14Z)) (SMP0075653); De Novo Triacylglycerol Biosynthesis TG(18:3(6Z,9Z,12Z)/18:4(6Z,9Z,12Z,15Z)/20:3(5Z,8Z,11Z)) (SMP0075654); De Novo Triacylglycerol Biosynthesis TG(18:3(6Z,9Z,12Z)/18:4(6Z,9Z,12Z,15Z)/20:3(8Z,11Z,14Z)) (SMP0075655); De Novo Triacylglycerol Biosynthesis TG(18:3(6Z,9Z,12Z)/18:4(6Z,9Z,12Z,15Z)/20:4(5Z,8Z,11Z,14Z)) (SMP0075656); De Novo Triacylglycerol Biosynthesis TG(18:3(6Z,9Z,12Z)/18:4(6Z,9Z,12Z,15Z)/20:4(8Z,11Z,14Z,17Z)) (SMP0075657); De Novo Triacylglycerol Biosynthesis TG(18:3(6Z,9Z,12Z)/18:4(6Z,9Z,12Z,15Z)/20:5(5Z,8Z,11Z,14Z,17Z)) (SMP0075658); De Novo Triacylglycerol Biosynthesis TG(18:3(6Z,9Z,12Z)/18:4(6Z,9Z,12Z,15Z)/22:0) (SMP0075659); De Novo Triacylglycerol Biosynthesis TG(18:3(6Z,9Z,12Z)/18:4(6Z,9Z,12Z,15Z)/22:1(13Z)) (SMP0075660); De Novo Triacylglycerol Biosynthesis TG(18:3(6Z,9Z,12Z)/18:4(6Z,9Z,12Z,15Z)/22:2(13Z,16Z)) (SMP0075661); De Novo Triacylglycerol Biosynthesis TG(18:3(6Z,9Z,12Z)/18:4(6Z,9Z,12Z,15Z)/22:4(7Z,10Z,13Z,16Z)) (SMP0075662); De Novo Triacylglycerol Biosynthesis TG(18:3(6Z,9Z,12Z)/18:4(6Z,9Z,12Z,15Z)/22:5(4Z,7Z,10Z,13Z,16Z)) (SMP0075663); De Novo Triacylglycerol Biosynthesis TG(18:3(6Z,9Z,12Z)/18:4(6Z,9Z,12Z,15Z)/22:5(7Z,10Z,13Z,16Z,19Z)) (SMP0075664); De Novo Triacylglycerol Biosynthesis TG(18:3(6Z,9Z,12Z)/18:4(6Z,9Z,12Z,15Z)/22:6(4Z,7Z,10Z,13Z,16Z,19Z)) (SMP0075665); De Novo Triacylglycerol Biosynthesis TG(18:3(6Z,9Z,12Z)/18:4(6Z,9Z,12Z,15Z)/24:0) (SMP0075666); De Novo Triacylglycerol Biosynthesis TG(18:3(6Z,9Z,12Z)/18:4(6Z,9Z,12Z,15Z)/24:1(15Z)) (SMP0075667); De Novo Triacylglycerol Biosynthesis TG(18:3(6Z,9Z,12Z)/20:0/20:0) (SMP0075668); De Novo Triacylglycerol Biosynthesis TG(18:3(6Z,9Z,12Z)/20:0/20:1(11Z)) (SMP0075669); De Novo Triacylglycerol Biosynthesis TG(18:3(6Z,9Z,12Z)/20:0/20:2(11Z,14Z)) (SMP0075670)